An integrative statistical method to explore herbivory-specific responses in plants
An integrative statistical method to explore herbivory-specific responses in plants. Jyotasana Gulati, et al. Plant Signal Behav. 2013 Oct;8(10):e25638. PMC4091209

Figure 2. OS elicitation selectively activates genes in the phenylpropanoid pathway at 5 h after elicitation. Schematic representation of the phenylpropanoid pathway with the color coded representation of interactive effect response metric for two different comparisons: (A) Control vs. W+OS, (B) W+OS vs. W+W. Activation of gene expression in response to OS in treated leaves 1 h post elicitation is supported by the high value of the response metric at 1 h while the differential activation of these genes specifically to OS at 5 h in untreated leaf tissue in response to application of OS is reflected by the high value of response metric obtained from W+OS vs. W+W comparison at 5 h.
